Organism: Escherichia coli K-12 MG1655
EC: 2.1.1.192
Location: Cytoplasm (Potential)
General function: Involved in 4 iron, 4 sulfur cluster binding
Specific function: Specifically methylates position 2 of adenine 2503 in 23S rRNA

Metabolites:
5'-Deoxyadenosine; L-Methionine; S-Adenosylhomocysteine

Gene Ontology:
Component: cell part; cytoplasm; intracellular part
Function: binding; catalytic activity; iron-sulfur cluster binding; metal cluster binding; methyltransferase activity; RNA methyltransferase activity; transferase activity; transferase activity, transferring one-carbon groups
Process: cellular macromolecule metabolic process; macromolecule metabolic process; metabolic process; ncRNA metabolic process; RNA metabolic process; rRNA metabolic process; rRNA processing

References:
PMID 7926684, PMID 9278503, PMID 16738553, PMID 18025251, PMID 9205837

Protein: Ribosomal RNA large subunit methyltransferase N (rlmN, b2517, UniProt P36979); also called 23S rRNA m2A2503 methyltransferase